ATP-dependent RNA helicase DDX24 (gene DDX24, UniProt Q9GZR7, HMDBP11667, locus 14q32); also called DEAD box protein 24

Organism: Homo sapiens
EC: 3.6.4.13
Specific function: ATP-dependent RNA helicase (Potential).

Associated metabolites
Adenosine triphosphate; Water; ADP; Phosphate

Gene Ontology
Biological process: RNA metabolic process
Cellular component: cytoplasm; nucleolus
Molecular function: ATP-dependent RNA helicase activity; RNA binding; ATP binding